Leukotriene A-4 hydrolase (LTA4H, UniProt P09960)

Organism: Homo sapiens
Cofactors: Zinc (II) ion
EC: 3.3.2.6

Reactions catalysed
Leukotriene A4 + Water => Leukotriene B4

Function
Epoxide hydrolase that catalyzes the final step in the biosynthesis of the proinflammatory mediator leukotriene B4. Has also aminopeptidase activity.